Candidate Homo sapiens genes, from OCR of the figure and alias matching: PDK1, H2AX, PTEN, ATM, BAX, AMH

Caption: Molecular relationship between phosphoinositide 3-kinase/protein kinase (PTEN/Akt) activation, DNA damage and decreased ovarian reserve. Breast cancer susceptibility gene 1 (BRCA1) mutation may lead to compromised DNA repair pathway and eventually primordial follicle apoptosis leading to follicle loss and decreased ovarian reserve. In addition, mitochondria can be one of the major sources of DNA damage. Excessive reactive oxygen species (ROS) production may harm macromolecules in the cells including DNA leading to single-stand breaks (SSBs) or double-strand breaks (DSBs). High ROS expression in mitochondria may lead to PTEN inhibition and increase Akt activation. This may eventually further increase ROS production due to inactivation of forkhead box O3 (FOXO3).
Paper: Crosstalk between PTEN/PI3K/Akt Signalling and DNA Damage in the Oocyte: Implications for Primordial Follicle Activation, Oocyte Quality and Ageing. Mila Maidarti, et al. Cells. 2020 Jan;9(1):200. PMC7016612, F5
Pathway figure: Molecular relationship between phosphoinositide 3-kinase/protein kinase (PTEN/Akt) activation, DNA damage and decreased ovarian reserve
